Oils, Volatile
Rattus norvegicus, Comparative Toxicogenomics Database, MeSH D009822

Oils, Volatile results in increased activity of protein:
- Cat, Gsr (PMID 35126122)

Oils, Volatile results in decreased activity of protein:
- Alox5 (PMID 19066064)

Interactions in context:
- Oils, Volatile inhibits the reaction [cyfluthrin results in decreased expression of ALB protein] (PMID 35126122)
- Oils, Volatile inhibits the reaction [Carbon Tetrachloride results in decreased expression of CAT mRNA] (PMID 30578595)
- Oils, Volatile inhibits the reaction [cyfluthrin results in decreased activity of CAT protein] (PMID 35126122)
- Oils, Volatile affects the reaction [cyfluthrin affects the activity of GPT protein] (PMID 35126122)
- Oils, Volatile inhibits the reaction [Carbon Tetrachloride results in decreased expression of GPX1 mRNA] (PMID 30578595)
- Oils, Volatile inhibits the reaction [cyfluthrin results in decreased activity of GSR protein] (PMID 35126122)
- Oils, Volatile inhibits the reaction [Carbon Tetrachloride results in increased expression of IL1B mRNA] (PMID 30578595)
- Oils, Volatile inhibits the reaction [Carbon Tetrachloride results in increased expression of IL6 mRNA] (PMID 30578595)
- Oils, Volatile inhibits the reaction [cyfluthrin results in increased expression of IL6 mRNA] (PMID 35126122)
- Oils, Volatile inhibits the reaction [Carbon Tetrachloride results in decreased expression of SOD1 mRNA] (PMID 30578595)
- Oils, Volatile inhibits the reaction [Carbon Tetrachloride results in increased expression of TNF mRNA] (PMID 30578595)
- Oils, Volatile inhibits the reaction [cyfluthrin results in increased expression of TNF mRNA] (PMID 35126122)

Effects on cell and tissue processes:
- Oils, Volatile inhibits the reaction [cyfluthrin results in decreased alkaline phosphatase activity], in Liver (PMID 35126122)
- Oils, Volatile inhibits the reaction [cyfluthrin results in increased alkaline phosphatase activity], in Serum (PMID 35126122)
- Oils, Volatile results in decreased alkaline phosphatase activity, in Liver (PMID 35126122)
- Oils, Volatile results in decreased alkaline phosphatase activity, in Serum (PMID 35126122)
- Oils, Volatile results in increased cholesterol metabolic process, in Serum (PMID 25574396)
- [Oils, Volatile results in increased cholesterol metabolic process] which results in decreased abundance of Cholesterol, in Serum (PMID 25574396)
- Oils, Volatile inhibits the reaction [Carbon Tetrachloride results in increased DNA catabolic process, endonucleolytic], in Liver (PMID 30578595)
- Oils, Volatile inhibits the reaction [cyfluthrin results in increased DNA catabolic process, endonucleolytic], in Liver (PMID 35126122)
- Oils, Volatile inhibits the reaction [[cyfluthrin affects mitotic cell cycle process] which results in increased G0 to G1 transition], in Liver (PMID 35126122)
- Oils, Volatile inhibits the reaction [[cyfluthrin affects mitotic cell cycle process] which results in decreased G2/M transition of mitotic cell cycle], in Liver (PMID 35126122)
- Oils, Volatile inhibits the reaction [Carbon Tetrachloride results in increased glutathione metabolic process], in Liver (PMID 30578595)
- Oils, Volatile inhibits the reaction [[Carbon Tetrachloride results in increased glutathione metabolic process] which results in decreased abundance of Glutathione], in Liver (PMID 30578595)
- Oils, Volatile inhibits the reaction [[cyfluthrin affects glutathione metabolic process] which results in decreased abundance of Glutathione], in Liver (PMID 35126122)
- Oils, Volatile inhibits the reaction [cyfluthrin results in decreased glutathione peroxidase activity], in Liver (PMID 35126122)
- Oils, Volatile inhibits the reaction [cyfluthrin results in decreased glutathione transferase activity], in Liver (PMID 35126122)
- Oils, Volatile affects hydrogen peroxide metabolic process, in Liver (PMID 35126122)
- [Oils, Volatile affects hydrogen peroxide metabolic process] which results in decreased abundance of Hydrogen Peroxide, in Liver (PMID 35126122)
- Oils, Volatile inhibits the reaction [[cyfluthrin affects hydrogen peroxide metabolic process] which results in increased abundance of Hydrogen Peroxide], in Liver (PMID 35126122)
- Oils, Volatile inhibits the reaction [cyfluthrin results in increased lactate dehydrogenase activity], in Liver (PMID 35126122)
- Oils, Volatile inhibits the reaction [cyfluthrin results in increased lactate dehydrogenase activity], in Serum (PMID 35126122)
- Oils, Volatile inhibits the reaction [cyfluthrin results in decreased L-aspartate:2-oxoglutarate aminotransferase activity], in Liver (PMID 35126122)
- Oils, Volatile inhibits the reaction [cyfluthrin results in increased L-aspartate:2-oxoglutarate aminotransferase activity], in Serum (PMID 35126122)
- Oils, Volatile results in decreased L-aspartate:2-oxoglutarate aminotransferase activity, in Liver (PMID 35126122)
- Oils, Volatile affects lipid oxidation, in Liver (PMID 35126122)
- [Oils, Volatile affects lipid oxidation] which results in decreased abundance of Lipid Peroxides, in Liver (PMID 35126122)
- [Oils, Volatile affects lipid oxidation] which results in decreased abundance of Thiobarbituric Acid Reactive Substances, in Liver (PMID 35126122)
- Oils, Volatile inhibits the reaction [Carbon Tetrachloride results in increased lipid oxidation], in Liver (PMID 30578595)
- Oils, Volatile inhibits the reaction [[Carbon Tetrachloride results in increased lipid oxidation] which results in increased abundance of Malondialdehyde], in Liver (PMID 30578595)
- Oils, Volatile inhibits the reaction [[cyfluthrin affects lipid oxidation] which results in increased abundance of Lipid Peroxides], in Liver (PMID 35126122)
- Oils, Volatile inhibits the reaction [[cyfluthrin affects lipid oxidation] which results in increased abundance of Thiobarbituric Acid Reactive Substances], in Liver (PMID 35126122)
- Oils, Volatile inhibits the reaction [[cyfluthrin affects mitotic cell cycle process] which results in decreased mitotic S phase], in Liver (PMID 35126122)
- Oils, Volatile inhibits the reaction [Carbon Tetrachloride results in increased negative regulation of hydrogen peroxide catabolic process], in Liver (PMID 30578595)
- Oils, Volatile inhibits the reaction [Carbon Tetrachloride results in increased negative regulation of superoxide dismutase activity], in Liver (PMID 30578595)
- Oils, Volatile inhibits the reaction [Carbon Tetrachloride results in increased positive regulation of cellular extravasation], in Liver, Leukocytes (PMID 30578595)
- Oils, Volatile promotes the reaction [gamma-Aminobutyric Acid results in increased positive regulation of GABA-A receptor activity], in Oocytes (PMID 10361687)
- Oils, Volatile results in increased positive regulation of glutathione peroxidase activity, in Liver (PMID 25574396)
- Oils, Volatile inhibits the reaction [Carbon Tetrachloride results in increased positive regulation of necrotic cell death], in Liver (PMID 30578595)
- Oils, Volatile inhibits the reaction [Potassium Chloride results in increased positive regulation of small intestine smooth muscle contraction], in Ileum (PMID 24459472)
- Oils, Volatile inhibits the reaction [cyfluthrin results in increased protein oxidation], in Liver (PMID 35126122)
- Oils, Volatile inhibits the reaction [cyfluthrin results in decreased superoxide dismutase activity], in Liver (PMID 35126122)
- Oils, Volatile inhibits the reaction [Acetylcholine results in increased uterine smooth muscle contraction], in Uterus (PMID 30447181)
- Oils, Volatile inhibits the reaction [Oxytocin results in increased uterine smooth muscle contraction], in Uterus (PMID 30447181)
- Oils, Volatile inhibits the reaction [Potassium Chloride results in increased uterine smooth muscle contraction], in Uterus (PMID 30447181)
- Oils, Volatile inhibits the reaction [Serotonin results in increased uterine smooth muscle contraction], in Uterus (PMID 30447181)
